Organism: Homo sapiens

Regulation collected from pathway and interaction resources:
FGFR1 (Fibroblast growth factor receptor 1) acts on [this gene product] [HPRD, PhosphoPoint; PMID 15117958]
ATF6 (Cyclic AMP-dependent transcription factor ATF-6 alpha) induces transcription of [this gene product] [ARACNe-GTEx, TRRUST, DoRothEA confidence A; PMID 17191123]
DDIT3 (DNA damage-inducible transcript 3 protein) induces transcription of [this gene product] [GEREDB, TRRUST, DoRothEA confidence D; PMID 17191123]
DDIT3 (DDIT3 upstream open reading frame protein) induces transcription of [this gene product] [GEREDB, TRRUST, DoRothEA confidence D; PMID 17191123]
Binding partners, no direction known: CERT1 [HPRD, IntAct, SPIKE; PMID 16189514, 29892012, 31515488]; FHIP1B [HPRD, SPIKE; PMID 16189514, 17145710]; FXR2 [HPRD, SPIKE; PMID 16189514, 16713569]; PLEKHF2 [HPRD, SPIKE; PMID 16189514]; PTPN9 [HPRD, HuRI, IntAct, SPIKE; PMID 16189514, 25416956, 31515488]; RAB33A [HPRD, SPIKE; PMID 16189514]; RTN4 [HINT, HPRD, HuRI, IntAct, SPIKE; PMID 33961781, 35271311, 12811824, 16189514, 25416956]; SPOP [HPRD, SPIKE; PMID 16189514]

Intercellular roles and location: ecm, intracellular, peripheral, transmembrane

Target: RTN3
Identifier: O95197
Protein name: Reticulon-3